L-threonine biosynthesis in Pyrobaculum neutrophilum (strain DSM 2338 / JCM 9278 / NBRC 100436 / V24Sta) (Thermoproteus neutrophilus)

Class: Amino-acid biosynthesis

Sub-pathway: L-threonine from L-aspartate
Step 4 of 5: Homoserine kinase, gene thrB (Tneu_0972), UniProt B1YDP4, EC 2.7.1.39
  L-homoserine + ATP = O-phospho-L-homoserine + ADP + H(+) [RHEA:13985]
  Location: Cytoplasm
  Function: Catalyzes the ATP-dependent phosphorylation of L-homoserine to L-homoserine phosphate.
  Evidence for the pathway: by sequence model
